tetraspanin-1
KEGG ortholog K17348
Symbol: TSPAN1

[Genes in model organisms]
Homo sapiens (human): TSPAN1
Rattus norvegicus (rat): Tspan1
